Pathway: phospholipid metabolism
Organism: Staphylococcus haemolyticus (strain JCSC1435)

Class: Lipid metabolism

Member: Phosphate acyltransferase, gene plsX (SH1685), UniProt Q4L5T1, EC 2.3.1.274
  a fatty acyl-[ACP] + phosphate = an acyl phosphate + holo-[ACP] [RHEA:42292]
  Location: Cytoplasm
  Evidence for the pathway: by sequence model
Member: Glycerol-3-phosphate acyltransferase, gene plsY (SH1555), UniProt Q4L661, EC 2.3.1.275
  an acyl phosphate + sn-glycerol 3-phosphate = a 1-acyl-sn-glycero-3-phosphate + phosphate [RHEA:34075]
  Location: Cell membrane; Multi-pass membrane protein
  Function: Catalyzes the transfer of an acyl group from acyl-phosphate (acyl-PO(4)) to glycerol-3-phosphate (G3P) to form lysophosphatidic acid (LPA). This enzyme utilizes acyl-phosphate as fatty acyl donor, but not acyl-CoA or acyl-ACP.
  Evidence for the pathway: by sequence model
